# thymidine kinase (thymidine kinase 1a, TK1a, UniProt Q9S750)

Organism: Arabidopsis thaliana
EC: 2.7.1.21

## Function
Thymidine kinase is an enzyme in the cytosol that catalyzes two reactions in the pyrimidine deoxyribonucleosides salvage pathway: the conversion of 2'-deoxyuridine into dUMP and the conversion of thymidine into dTMP. In Arabidopsis thaliana, thymidine kinase is encoded by 2 differentially expressed genes (TK1a, TK1b).

## Reactions catalysed
Deoxyuridine + Adenosine triphosphate => dUMP + Adenosine diphosphate
Thymidine + Adenosine triphosphate => 5-Thymidylic acid + Adenosine diphosphate + Hydrogen Ion